MNXR146698: UDP-glucuronosyltransferase 1-10 precursor, microsomal

Reaction: 2 UDP (MNXM1102128) + bilirubin IXalpha bis-beta-D-glucuronoside (MNXM1104084) = 2 UDP-alpha-D-glucuronate (MNXM1104890) + (4Z,15Z)-bilirubin IXalpha (MNXM1371811)
Mass and charge balanced.
EC numbers: 2.4.1.17 (glucuronosyltransferase); 2.4.1.95 (Deleted entry)

The same reaction in each source database:
- BiGG UGT1A2r (UDP-glucuronosyltransferase 1-10 precursor, microsomal): Bilirubin beta-diglucuronide + 2 UDP C9H11N2O12P2 = Bilirubin cytosol + 2 UDP-D-glucuronate
- KEGG R02389 (UDPglucuronate beta-D-glucuronosyltransferase(acceptor-unspecific)): 2 UDP-glucuronate + Bilirubin <=> 2 UDP + Bilirubin beta-diglucuronide
- SABIO-RK 2332: 2 UDPglucuronate + Bilirubin = 2 UDP + Bilirubin beta-diglucuronide
- ModelSEED rxn01721 (UDPglucuronate beta-D-glucuronosyltransferase(acceptor-unspecific); R02389): 2 H+ + 2 UDPglucuronate + Bilirubin = 2 UDP + Bilirubin-bisglucuronoside
- VMH UGT1A2r: bilirubin(2-) + 2 UDP-D-glucuronate => bis(beta-glucosyluronate)bilirubin + 2 UDP
